Relations between molecules in a Homo sapiens pathway from PathBank.
Pathway Commons derived these pairs by rule from the database's reactions. Any PMIDs belong to those reactions, and may not test the pair.

- ADCY2 changes the state of PRKAR1A, PRKAR1B, PRKAR2A, PRKAR2B [PMID 1677768, 2001286, 2114169, 3104109, 6328915, 7589461 and 23 more].
- GNAS changes the state of PRKAR1A, PRKAR1B [PMID 1677768, 2001286, 2114169, 3104109, 6328915, 7589461 and 26 more]; PRKAR2A, PRKAR2B [PMID 1677768, 2001286, 2114169, 3104109, 6328915, 7589461 and 23 more].
- ADA catalyses a step that precedes the step catalysed by AMPD1, GMPS, NT5C2; GMPR [PMID 6947796, 12381379]; PNP [PMID 114517, 1384322, 2104852, 3029074, 3182793, 6087295 and 7 more].
- Each of ADCY2, GNAS catalyses a step that precedes the step catalysed by PDE4D [PMID 1677768, 2001286, 2114169, 3104109, 6328915, 7589461 and 28 more].
- ADSL catalyses a step that precedes the step catalysed by ADSS1, ADSS2, APRT, PAICS, PRPS1L1; AK1 [PMID 1302001, 2004782, 16973378]; AMPD1 [PMID 1302001, 1400401, 1429593, 2004782, 2345176, 8366112 and 3 more]; ATIC [PMID 1302001, 2004782, 8366112, 8567683, 9378707, 10958654 and 5 more].
- ADSS1 catalyses a step that precedes the step catalysed by ADSL [PMID 1592113, 8366112, 10958654, 15786719, 16973378]; AMPD1, ATIC, GMPR, HPRT1, IMPDH1, NT5C2, PAICS.
- ADSS2 catalyses a step that precedes the step catalysed by ADSL [PMID 1302001, 1592113, 2004782, 2004783, 8366112, 10958654 and 2 more]; AMPD1, ATIC, GMPR, HPRT1, IMPDH1, NT5C2, PAICS.
- AK1 catalyses a step that precedes the step catalysed by GUK1, NME6; NT5C2 [PMID 11133996].
- AMPD1 catalyses a step that precedes the step catalysed by ADA, ADSL, AK1, APRT, GMPR, GMPS, HPRT1, PRPS1L1; ADSS1 [PMID 1429593, 1592113, 9857047, 15786719]; ADSS2 [PMID 1400401, 1429593, 1592113, 2004783, 2345176, 9857047 and 1 more]; ATIC [PMID 1400401, 2345176, 9378707, 11948179, 14966129]; IMPDH1 [PMID 1400401, 1429593, 2345176, 2902093, 7763314, 7903306 and 2 more]; NT5C2 [PMID 1383219, 1400401, 1429593, 2159925, 2345176, 2549385 and 7 more].
- APRT catalyses a step that precedes the step catalysed by ADSL, ATIC, GDA, GMPR, GUK1, HPRT1, PNP, PPAT, PRPS1L1; AK1 [PMID 7056730, 14674717, 15196008]; AMPD1 [PMID 457664, 1400401, 1429593, 2345176, 7056730, 9857047 and 3 more]; NT5C2 [PMID 7056730, 11133996, 14674717, 15196008].
- ATIC catalyses a step that precedes the step catalysed by ADSL, AMPD1, APRT, GART, HPRT1; ADSS1 [PMID 1592113, 8567683, 11096114, 11948179, 15786719, 18388293]; ADSS2 [PMID 1592113, 2004783, 8567683, 9378707, 11096114, 11948179 and 3 more]; GMPR [PMID 11948179]; IMPDH1 [PMID 2902093, 7763314, 7903306, 8567683, 9378707, 11096114 and 4 more]; NT5C2 [PMID 1383219, 2159925, 2549385, 2848805, 8567683, 9378707 and 9 more].
- ENTPD8 catalyses a step that precedes the step catalysed by ADSS1, ADSS2, AMPD1, ATIC, GMPR, HPRT1, IMPDH1, NT5C2.
- GART catalyses a step that precedes the step catalysed by ATIC; PFAS [PMID 2147474, 8110788, 11381136, 12450384, 18388293].
- GDA catalyses a step that precedes the step catalysed by ADA, AMPD1, GMPS, HPRT1; GMPR [PMID 2372926, 3966794, 10075721, 20023034]; PNP [PMID 6087295, 9305963, 10075721].
- GMPR catalyses a step that precedes the step catalysed by ADA, AMPD1, APRT, GMPS, HPRT1; ADSS1 [PMID 218932, 1592113, 12009299, 15786719, 16359702]; ADSS2 [PMID 218932, 1592113, 8188226, 12009299, 15786719, 16359702]; ATIC [PMID 8188226, 9378707, 11948179, 12009299, 14966129]; GUK1 [PMID 8663313]; IMPDH1 [PMID 218932, 7903306, 8188226, 12009299, 16359702, 16464785]; NT5C2 [PMID 218932, 1383219, 2159925, 2549385, 2848805, 8188226 and 7 more].
- GMPS catalyses a step that precedes the step catalysed by ADSL, APRT, HPRT1, PPAT, PRPS1L1; AK1 [PMID 8089153]; AMPD1 [PMID 1400401, 1429593, 2345176, 7706277, 8089153, 9857047 and 1 more]; GMPR [PMID 218932, 7706277, 8089153, 8188226, 12009299, 16359702]; GUK1 [PMID 197968, 211390, 8089153, 8663313, 17277075, 23816837]; NT5C2 [PMID 8089153, 8450671, 10766785, 11133996].
- Each of GUCY1A2, GUCY1B1 catalyses a step that precedes the step catalysed by PDE10A [PMID 1352257, 1356371, 7601467, 7761400, 7777544, 7954658 and 31 more].
- GUK1 catalyses a step that precedes the step catalysed by APRT, HPRT1; GMPR [PMID 8188226, 12009299]; NME6 [PMID 8663313]; NT5C2 [PMID 8450671, 10899995].
- HPRT1 catalyses a step that precedes the step catalysed by ADSS1 [PMID 6093778, 9132023, 15786719]; ADSS2 [PMID 1592113, 2004783, 3008106, 6093778, 6853490, 9132023]; AMPD1, APRT, GDA, GMPS, PNP, PPAT, PRPS1L1; ATIC [PMID 3008106, 6853490, 9378707, 11948179, 14966129]; GMPR [PMID 3008106, 6093778, 6853490, 8188226, 9132023, 12009299]; GUK1 [PMID 3008106, 6853490, 8663313, 9132023]; IMPDH1 [PMID 942489, 2902093, 3008106, 5767308, 6093778, 6853490 and 3 more]; NT5C2 [PMID 3008106, 6093778, 6853490, 8450671, 9132023, 10766785 and 1 more].
- IMPDH1 catalyses a step that precedes the step catalysed by GMPS [PMID 942489, 2902093, 7706277, 7763314, 7903306, 8089153 and 2 more]; HPRT1; NT5C2 [PMID 2848805, 2902093, 7763314, 15699053, 16464785].
- ITPA catalyses a step that precedes the step catalysed by ADSS1, ADSS2 [PMID 1592113, 11278832, 15786719, 20081199]; AMPD1, APRT, GMPR, GUK1, HPRT1; ATIC [PMID 9378707, 11278832, 11948179, 14966129]; IMPDH1 [PMID 7903306, 11278832, 16464785, 20081199]; NT5C2 [PMID 1383219, 2159925, 2549385, 2848805, 11133996, 11278832 and 8 more].
- NME6 catalyses a step that precedes the step catalysed by ADCY2, AK1, GNAS, GUK1, PRPS1L1; ENTPD8 [PMID 31912, 237878, 1968061, 3511062, 4380255, 8981046 and 3 more]; GUCY1A2, GUCY1B1 [PMID 1352257, 7601467, 7761400, 7777544, 7954658, 8838319 and 8 more]; ITPA [PMID 7050910, 10727395, 11278832].
- NT5C2 catalyses a step that precedes the step catalysed by ADA [PMID 280136, 2159925, 6947796, 8450671, 11133996, 12381379 and 2 more]; AK1, GUK1; PNP [PMID 114517, 2159925, 2737800, 2848805, 6087295, 8450671 and 8 more].
- NUDT2 catalyses a step that precedes the step catalysed by APRT, GMPR, HPRT1; GUK1 [PMID 8663313]; NT5C2 [PMID 7767787, 9479504, 10766785, 11133996].
- NUDT5 catalyses a step that precedes the step catalysed by ADSL, APRT; AK1 [PMID 10567213, 10722730, 12717453]; AMPD1 [PMID 1400401, 1429593, 2345176, 9857047, 10567213, 10722730 and 5 more]; PRPS1L1 [PMID 4328836, 17052728, 18462755, 21389046, 25692488, 27257257].
- PAICS catalyses a step that precedes the step catalysed by ADSL [PMID 1302001, 2004782, 2183217, 2253271, 8366112, 10958654 and 3 more]; ADSS1; ADSS2 [PMID 1592113].
- PDE10A catalyses a step that precedes the step catalysed by APRT, HPRT1; GMPR [PMID 218932, 8188226, 8557689, 8786098, 8884271, 9210593 and 16 more]; GUK1 [PMID 8663313, 8786098, 8884271, 9210593, 9419816, 9624146 and 11 more]; NT5C2 [PMID 8450671, 8786098, 8884271, 9210593, 9419816, 9624146 and 21 more].
- PDE4D catalyses a step that precedes the step catalysed by ADSL, APRT, PRPS1L1; AK1 [PMID 8884271, 9210593, 9419816, 10725373, 10872825, 10906126 and 13 more]; AMPD1 [PMID 1400401, 1429593, 2345176, 8562305, 8884271, 9102399 and 26 more].
- PFAS catalyses a step that precedes the step catalysed by PPAT.
- PNP catalyses a step that precedes the step catalysed by ADA [PMID 6087295, 9305963, 12381379, 15016824]; APRT [PMID 6087295, 9305963, 14674717, 15196008]; GDA [PMID 114517, 2104852, 2372926, 3029074, 3966794, 6087295 and 5 more]; HPRT1 [PMID 114517, 3008106, 6087295, 6093778, 6853490, 9132023 and 3 more]; NT5C2.
- PPAT catalyses a step that precedes the step catalysed by APRT, GMPS, HPRT1, PFAS, PRPS1L1; GART [PMID 762062, 2147474, 2183217, 4348202, 4726295, 8106516 and 3 more].
- PRPS1L1 catalyses a step that precedes the step catalysed by ADCY2, ADSL, AK1, GNAS; AMPD1 [PMID 1429593, 4328836, 9857047]; APRT [PMID 457664, 865583, 1746557, 3343350, 4328836, 7056730 and 3 more]; HPRT1 [PMID 1282899, 2738157, 4328836, 5767308, 6093778, 6300847 and 3 more]; PPAT [PMID 762062, 4328836, 4348202, 4726295, 8106516, 8380692 and 1 more].
- 5'-Phosphoribosyl-N-formylglycinamide is consumed under control of PFAS.
- water is consumed under control of ATAD1, ENTPD8; ENTPD5 [PMID 8955160, 9676430]; ITPA [PMID 10727395].
- ATP is consumed under control of ADCY2 [PMID 7814360, 12834807, 14734786]; ATAD1, GNAS, NME6, PRPS1L1.
- Each of glycine, N(1)-(5-phospho-D-ribosyl)glycinamide, 2-formamido-N(1)-(5-phospho-D-ribosyl)acetamidine is consumed under control of GART.
- 10-formyltetrahydrofolic acid is consumed under control of ATIC, GART.
- 5'-xanthylic acid is consumed under control of GMPS, HPRT1, NT5C2.
- P(1),P(4)-bis(5'-guanosyl) tetraphosphate is consumed under control of NUDT2 [PMID 7487923, 15596429].
- N(6)-(1,2-dicarboxyethyl)-AMP is consumed under control of ADSL, ADSS1, ADSS2.
- GTP is consumed under control of ENTPD8, GUCY1A2, ITPA, NME6; GUCY1B1 [PMID 22171090].
- L-glutamic acid is consumed under control of PPAT.
- adenosine 5'-monophosphate is consumed under control of ADSL, AK1, APRT, ENTPD5, PRPS1L1; AMPD1 [PMID 1400401, 2345176].
- ITP is consumed under control of ENTPD8, ITPA, NME6.
- ammonia is consumed under control of ADA, AMPD1, GMPR, GMPS.
- dADP is consumed under control of AK1, ENTPD5, NME6, RRM1, RRM2.
- 2'-deoxyguanosine 5'-monophosphate is consumed under control of DGUOK, GUK1, NT5C2.
- guanine is consumed under control of APRT; GDA [PMID 2372926, 3966794, 10075721, 19470646]; HPRT1 [PMID 1282899, 2738157, 3008106, 6300847, 6853490, 9132023 and 2 more]; PNP [PMID 6087295, 9305963].
- dATP is consumed under control of NME6.
- Each of alpha-D-ribose 1-phosphate, 2-deoxy-D-ribofuranose 1-phosphate is consumed under control of PNP.
- adenosine is consumed under control of ADA [PMID 2166947, 2783588, 3182793, 6947796, 12381379, 15016824 and 2 more]; PNP [PMID 6087295, 9305963].
- adenine is consumed under control of APRT [PMID 457664, 865583, 1746557, 3343350, 7056730, 7915931 and 4 more]; PNP [PMID 6087295, 9305963].
- guanosine is consumed under control of PNP [PMID 114517, 1384322, 2104852, 3029074, 6087295, 6771276 and 1 more].
- ADP is consumed under control of ENTPD5 [PMID 8955160, 9676430]; GUK1, NME6.
- ADP-D-ribose is consumed under control of NUDT5.
- L-aspartic acid is consumed under control of ADSS1, ADSS2, PAICS.
- 5-O-phosphono-alpha-D-ribofuranosyl diphosphate is consumed under control of APRT, HPRT1, PPAT, PRPS1L1.
- 2'-deoxyguanosine is consumed under control of DGUOK [PMID 2845866, 6295492, 8692979, 11427893]; NT5C2; PNP [PMID 1384322, 2104852, 3029074, 6087295, 6771276, 9305963 and 1 more].
- IMP is consumed under control of ADSS1, ADSS2, AMPD1, ATIC, GMPR, HPRT1, IMPDH1, NT5C2.
- 2'-deoxyadenosine is consumed under control of ADA [PMID 2166947, 2783588, 3182793, 6947796, 12381379, 15016824]; NT5C2; PNP [PMID 6087295, 9305963].
- guanosine 5'-monophosphate is consumed under control of APRT, GMPR, GUK1, HPRT1, NT5C2.
- hypoxanthine is consumed under control of HPRT1 [PMID 1282899, 2738157, 3008106, 6093778, 6300847, 6853490 and 3 more]; PNP [PMID 6087295, 9305963, 14706628]; XDH [PMID 2610112, 7929072, 8670112, 17301077, 18538891, 18538892 and 1 more].
- 3',5'-cyclic AMP is consumed under control of PDE4D.
- GDP is consumed under control of ENTPD5, GUK1, NME6.
- inosine is consumed under control of PNP [PMID 114517, 1384322, 2104852, 3029074, 6087295, 6771276 and 2 more].
- 9H-xanthine is consumed under control of HPRT1; PNP [PMID 6087295, 9305963]; XDH [PMID 6094556, 8670112, 12637268, 17301077, 23203137].
- 2'-deoxyadenosine 5'-monophosphate is consumed under control of AK1, NT5C2.
- IDP is consumed under control of ENTPD8, NME6.
- fumaric acid is consumed under control of ADSL.
- L-glutamine is consumed under control of PFAS; PPAT [PMID 8106516, 8380692, 9108165].
- xanthosine is consumed under control of PNP [PMID 6087295, 9305963, 12180982].
- SAICAR is consumed under control of ADSL, PAICS.
- phosphate(3-) is consumed under control of ENTPD5.
- Each of 5-formamido-1-(5-phospho-D-ribosyl)imidazole-4-carboxamide, 5,6,7,8-tetrahydrofolic acid is consumed under control of ATIC.
- AICA ribonucleotide is consumed under control of ADSL, APRT, ATIC.
- 5-aminoimidazole-4-carboxamide is consumed under control of APRT.
- 2',3'-cyclic GMP is consumed under control of PDE10A.
- Each of 5-amino-1-(5-phospho-D-ribosyl)imidazole-4-carboxylic acid, 5-amino-1-(5-phospho-D-ribosyl)imidazole is consumed under control of PAICS.
- dGDP is consumed under control of GUK1, NME6, RRM1, RRM2.
- 2'-deoxyinosine is consumed under control of ADA; PNP [PMID 1384322, 2104852, 3029074, 6087295, 6771276, 9305963 and 2 more].
- 5-phospho-beta-D-ribosylamine is consumed under control of GART, PPAT.
- D-ribofuranose 5-phosphate is consumed under control of PRPS1L1.
- 5'-Phosphoribosyl-N-formylglycinamide is used to produce 2-formamido-N(1)-(5-phospho-D-ribosyl)acetamidine, L-glutamic acid.
- water is used to produce adenosine 5'-monophosphate [PMID 8955160, 9676430]; ADP, GDP, guanosine 5'-monophosphate, phosphate(3-), phosphoric acid.
- ATP is used to produce 5-O-phosphono-alpha-D-ribofuranosyl diphosphate, ADP, GTP, adenosine 5'-monophosphate, diphosphate(4-), phosphoric acid; 3',5'-cyclic AMP [PMID 6285339, 7814360, 12724328, 12834807, 14734786, 15521361].
- glycine is used to produce N(1)-(5-phospho-D-ribosyl)glycinamide.
- 10-formyltetrahydrofolic acid is used to produce 5'-Phosphoribosyl-N-formylglycinamide, 5,6,7,8-tetrahydrofolic acid, 5-formamido-1-(5-phospho-D-ribosyl)imidazole-4-carboxamide.
- 5'-xanthylic acid is used to produce 5-O-phosphono-alpha-D-ribofuranosyl diphosphate, 9H-xanthine, adenosine 5'-monophosphate, guanosine 5'-monophosphate, xanthosine.
- Each of P(1),P(4)-bis(5'-guanosyl) tetraphosphate, 2',3'-cyclic GMP is used to produce guanosine 5'-monophosphate.
- N(6)-(1,2-dicarboxyethyl)-AMP is used to produce IMP, L-aspartic acid, adenosine 5'-monophosphate, fumaric acid.
- GTP is used to produce 2',3'-cyclic GMP, ATP, guanosine 5'-monophosphate, phosphate(3-); GDP [PMID 8774883, 11604548, 15780592, 17097148, 17604717, 18466115 and 2 more].
- L-glutamic acid is used to produce 5-O-phosphono-alpha-D-ribofuranosyl diphosphate, L-glutamine.
- adenosine 5'-monophosphate is used to produce 5-O-phosphono-alpha-D-ribofuranosyl diphosphate, ATP, D-ribofuranose 5-phosphate, IMP, N(6)-(1,2-dicarboxyethyl)-AMP, ammonia, water; adenine [PMID 692402, 6778226]; ADP [PMID 195572, 8843353, 9434148, 11485571].
- ITP is used to produce ATP, IDP, IMP.
- ammonia is used to produce 2'-deoxyadenosine, adenosine 5'-monophosphate, guanosine 5'-monophosphate.
- dADP is used to produce 2'-deoxyadenosine 5'-monophosphate, ATP, dATP.
- 2'-deoxyguanosine 5'-monophosphate is used to produce 2'-deoxyguanosine, ATP, dGDP.
- guanine is used to produce ammonia, guanosine 5'-monophosphate; 2'-deoxyguanosine, guanosine [PMID 2104852, 3029074, 6087295, 6771276, 9305963]; 9H-xanthine [PMID 10075721, 19470646].
- dATP is used to produce ATP, dADP.
- alpha-D-ribose 1-phosphate is used to produce adenosine, guanosine, inosine, xanthosine.
- adenosine is used to produce ammonia [PMID 15926889, 20147294]; alpha-D-ribose 1-phosphate; adenine [PMID 6087295, 9305963]; inosine [PMID 3182793, 12381379, 15016824, 15926889, 20147294].
- adenine is used to produce adenosine 5'-monophosphate [PMID 692402, 6778226, 14674717, 15196008]; 2'-deoxyadenosine, adenosine [PMID 6087295, 9305963].
- guanosine is used to produce guanine [PMID 2104852, 3029074, 6087295, 6771276, 9305963]; alpha-D-ribose 1-phosphate.
- ADP is used to produce ATP, guanosine 5'-monophosphate; adenosine 5'-monophosphate [PMID 195572, 8843353, 8955160, 9434148, 9676430, 11278936 and 1 more].
- ADP-D-ribose is used to produce D-ribofuranose 5-phosphate, adenosine 5'-monophosphate.
- Each of L-aspartic acid, fumaric acid is used to produce N(6)-(1,2-dicarboxyethyl)-AMP, SAICAR.
- 5-O-phosphono-alpha-D-ribofuranosyl diphosphate is used to produce 5'-xanthylic acid, 5-phospho-beta-D-ribosylamine, AICA ribonucleotide, ATP, D-ribofuranose 5-phosphate, IMP, L-glutamic acid, adenosine 5'-monophosphate, guanosine 5'-monophosphate.
- 2'-deoxyguanosine is used to produce 2'-deoxyguanosine 5'-monophosphate, 2-deoxy-D-ribofuranose 1-phosphate; guanine [PMID 2104852, 3029074, 6087295, 6771276, 9305963].
- IMP is used to produce 5'-xanthylic acid, 5-O-phosphono-alpha-D-ribofuranosyl diphosphate, 5-formamido-1-(5-phospho-D-ribosyl)imidazole-4-carboxamide, N(6)-(1,2-dicarboxyethyl)-AMP, adenosine 5'-monophosphate, guanosine 5'-monophosphate, hypoxanthine, inosine.
- 2'-deoxyadenosine is used to produce 2'-deoxyadenosine 5'-monophosphate, 2-deoxy-D-ribofuranose 1-phosphate, ammonia; adenine [PMID 6087295, 9305963]; 2'-deoxyinosine [PMID 3182793, 12381379, 15016824].
- guanosine 5'-monophosphate is used to produce 5-O-phosphono-alpha-D-ribofuranosyl diphosphate, ADP, GDP, IMP, ammonia, guanine, guanosine.
- hypoxanthine is used to produce hydrogen peroxide [PMID 1643670, 3010873, 8343533, 8670112, 11993848, 17301077 and 3 more]; IMP; 2'-deoxyinosine, inosine [PMID 2104852, 3029074, 6087295, 6771276, 9305963, 14706628]; 9H-xanthine [PMID 1643670, 2713424, 3010873, 8248161, 8343533, 8670112 and 5 more].
- 3',5'-cyclic AMP is used to produce adenosine 5'-monophosphate.
- GDP is used to produce ADP, ATP, guanosine 5'-monophosphate; GTP [PMID 9853756, 11752597, 17084085].
- inosine is used to produce alpha-D-ribose 1-phosphate; hypoxanthine [PMID 2104852, 3029074, 6087295, 6771276, 9305963, 14706628].
- 9H-xanthine is used to produce 5'-xanthylic acid; 7,9-dihydro-1H-purine-2,6,8(3H)-trione [PMID 1643670, 8343533, 8670112, 11246119, 12632927, 12637268 and 5 more]; xanthosine [PMID 6087295, 9305963].
- 2'-deoxyadenosine 5'-monophosphate is used to produce 2'-deoxyadenosine, dADP.
- IDP is used to produce IMP, ITP.
- L-glutamine is used to produce 2-formamido-N(1)-(5-phospho-D-ribosyl)acetamidine, 5-phospho-beta-D-ribosylamine, L-glutamic acid.
- xanthosine is used to produce alpha-D-ribose 1-phosphate; 9H-xanthine [PMID 6087295, 9305963].
- SAICAR is used to produce 5-amino-1-(5-phospho-D-ribosyl)imidazole-4-carboxylic acid, AICA ribonucleotide, ATP, L-aspartic acid, fumaric acid.
- N(1)-(5-phospho-D-ribosyl)glycinamide is used to produce 5'-Phosphoribosyl-N-formylglycinamide, 5,6,7,8-tetrahydrofolic acid.
- phosphate(3-) is used to produce dATP.
- 5-formamido-1-(5-phospho-D-ribosyl)imidazole-4-carboxamide is used to produce 10-formyltetrahydrofolic acid, AICA ribonucleotide, IMP.
- AICA ribonucleotide is used to produce 5,6,7,8-tetrahydrofolic acid, 5-O-phosphono-alpha-D-ribofuranosyl diphosphate, 5-aminoimidazole-4-carboxamide, 5-formamido-1-(5-phospho-D-ribosyl)imidazole-4-carboxamide, SAICAR.
- 2-formamido-N(1)-(5-phospho-D-ribosyl)acetamidine is used to produce 5-amino-1-(5-phospho-D-ribosyl)imidazole.
- 5-aminoimidazole-4-carboxamide is used to produce AICA ribonucleotide.
- 5,6,7,8-tetrahydrofolic acid is used to produce 10-formyltetrahydrofolic acid, AICA ribonucleotide.
- 5-amino-1-(5-phospho-D-ribosyl)imidazole-4-carboxylic acid is used to produce 5-amino-1-(5-phospho-D-ribosyl)imidazole, SAICAR.
- 2-deoxy-D-ribofuranose 1-phosphate is used to produce 2'-deoxyadenosine, 2'-deoxyguanosine, 2'-deoxyinosine.
- 5-amino-1-(5-phospho-D-ribosyl)imidazole is used to produce 5-amino-1-(5-phospho-D-ribosyl)imidazole-4-carboxylic acid.
- dGDP is used to produce 2'-deoxyguanosine 5'-monophosphate, ATP, dGTP.
- 2'-deoxyinosine is used to produce 2'-deoxyadenosine, 2-deoxy-D-ribofuranose 1-phosphate; hypoxanthine [PMID 2104852, 3029074, 6087295, 6771276, 9305963, 14706628].
- 5-phospho-beta-D-ribosylamine is used to produce 5-O-phosphono-alpha-D-ribofuranosyl diphosphate, L-glutamine, N(1)-(5-phospho-D-ribosyl)glycinamide.
- D-ribofuranose 5-phosphate is used to produce 5-O-phosphono-alpha-D-ribofuranosyl diphosphate, adenosine 5'-monophosphate.
- ADA controls production of 2'-deoxyadenosine, ammonia; inosine [PMID 3182793, 6947796, 12381379, 15016824, 16221767]; 2'-deoxyinosine [PMID 3182793, 6947796, 12381379, 15016824].
- ADCY2 controls production of 3',5'-cyclic AMP [PMID 7814360, 12834807, 14734786]; diphosphate(4-).
- ADSL controls production of AICA ribonucleotide, N(6)-(1,2-dicarboxyethyl)-AMP, SAICAR, fumaric acid; adenosine 5'-monophosphate [PMID 1302001, 2004782].
- Each of ADSS1, ADSS2 controls production of IMP, L-aspartic acid, N(6)-(1,2-dicarboxyethyl)-AMP.
- AK1 controls production of 2'-deoxyadenosine 5'-monophosphate, ADP, dADP.
- AMPD1 controls production of IMP, adenosine 5'-monophosphate, ammonia.
- APRT controls production of adenosine 5'-monophosphate [PMID 14674717, 15196008]; 5-O-phosphono-alpha-D-ribofuranosyl diphosphate, 5-aminoimidazole-4-carboxamide, AICA ribonucleotide, adenine, guanine, guanosine 5'-monophosphate.
- ATAD1 controls production of ADP, phosphoric acid.
- ATIC controls production of 10-formyltetrahydrofolic acid, 5,6,7,8-tetrahydrofolic acid, 5-formamido-1-(5-phospho-D-ribosyl)imidazole-4-carboxamide, AICA ribonucleotide, IMP.
- DGUOK controls production of 2'-deoxyguanosine, 2'-deoxyguanosine 5'-monophosphate.
- ENTPD5 controls production of ADP, dATP, guanosine 5'-monophosphate, water; adenosine 5'-monophosphate [PMID 8955160, 9676430].
- ENTPD8 controls production of GDP, IDP, IMP, phosphate(3-).
- GART controls production of 5'-Phosphoribosyl-N-formylglycinamide, 5,6,7,8-tetrahydrofolic acid, 5-amino-1-(5-phospho-D-ribosyl)imidazole, N(1)-(5-phospho-D-ribosyl)glycinamide.
- GDA controls production of ammonia; 9H-xanthine [PMID 2372926, 3966794, 10075721, 19470646].
- GMPR controls production of IMP, ammonia, guanosine 5'-monophosphate.
- GMPS controls production of adenosine 5'-monophosphate [PMID 4073493]; guanosine 5'-monophosphate.
- GNAS controls production of 3',5'-cyclic AMP [PMID 11895442, 12724320, 15598656]; diphosphate(4-).
- Each of GUCY1A2, GUCY1B1 controls production of 2',3'-cyclic GMP.
- GUK1 controls production of 2'-deoxyguanosine 5'-monophosphate, ADP, GDP, dGDP, guanosine 5'-monophosphate.
- HPRT1 controls production of 5'-xanthylic acid, 5-O-phosphono-alpha-D-ribofuranosyl diphosphate, 9H-xanthine, IMP, guanine, guanosine 5'-monophosphate, hypoxanthine.
- IMPDH1 controls production of 5'-xanthylic acid.
- ITPA controls production of IMP, guanosine 5'-monophosphate.
- NME6 controls production of ADP, ATP, GDP, GTP, IDP, ITP, dADP, dATP, dGTP.
- NT5C2 controls production of 2'-deoxyadenosine 5'-monophosphate, 2'-deoxyguanosine 5'-monophosphate; guanosine [PMID 2157703, 2848805, 8450671, 10681516, 10766785, 11083867 and 2 more]; 2'-deoxyguanosine [PMID 2157703, 2848805, 10681516, 10766785, 10899995, 11083867 and 2 more]; 2'-deoxyadenosine [PMID 8450671]; inosine [PMID 1383219, 2157703, 2159925, 2549385, 2848805, 10681516 and 7 more]; xanthosine [PMID 2848805, 15699053].
- Each of NUDT2, PDE10A controls production of guanosine 5'-monophosphate.
- NUDT5 controls production of adenosine 5'-monophosphate [PMID 10567213, 10722730, 12717453]; D-ribofuranose 5-phosphate.
- PAICS controls production of 5-amino-1-(5-phospho-D-ribosyl)imidazole, 5-amino-1-(5-phospho-D-ribosyl)imidazole-4-carboxylic acid, L-aspartic acid, SAICAR.
- PDE4D controls production of adenosine 5'-monophosphate [PMID 8884271, 9210593, 9419816, 10725373, 10872825, 10906126 and 13 more].
- PFAS controls production of 2-formamido-N(1)-(5-phospho-D-ribosyl)acetamidine, L-glutamic acid.
- PNP controls production of guanine [PMID 114517, 2104852, 3029074, 6087295, 6771276, 9305963 and 1 more]; 2-deoxy-D-ribofuranose 1-phosphate, alpha-D-ribose 1-phosphate; 2'-deoxyadenosine, 2'-deoxyguanosine, adenine, adenosine, guanosine, xanthosine [PMID 6087295, 9305963]; hypoxanthine [PMID 114517, 2104852, 3029074, 6087295, 6771276, 9305963 and 2 more]; 2'-deoxyinosine, inosine [PMID 6087295, 9305963, 14706628]; 9H-xanthine [PMID 6087295, 9305963, 12180982].
- PPAT controls production of 5-O-phosphono-alpha-D-ribofuranosyl diphosphate, 5-phospho-beta-D-ribosylamine, L-glutamic acid, L-glutamine.
- PRPS1L1 controls production of 5-O-phosphono-alpha-D-ribofuranosyl diphosphate, ATP, D-ribofuranose 5-phosphate, adenosine 5'-monophosphate.
- Each of RRM1, RRM2 controls production of dADP, dGDP.
- XDH controls production of hydrogen peroxide [PMID 6094556, 8670112, 12637268, 17301077, 18538891, 18538892 and 1 more]; 9H-xanthine [PMID 2610112, 8670112, 17301077, 18538891, 18538892, 23203137]; 7,9-dihydro-1H-purine-2,6,8(3H)-trione [PMID 6094556, 8670112, 9091892, 12637268, 17301077, 19158351 and 2 more].
- 5'-Phosphoribosyl-N-formylglycinamide reacts with L-glutamine.
- water reacts with ADP, ATP, GDP, GTP.
- ATP reacts with D-ribofuranose 5-phosphate, GDP.
- glycine reacts with 5-phospho-beta-D-ribosylamine.
- 10-formyltetrahydrofolic acid reacts with AICA ribonucleotide, N(1)-(5-phospho-D-ribosyl)glycinamide.
- 5'-xanthylic acid reacts with ammonia, diphosphate(4-).
- Each of N(6)-(1,2-dicarboxyethyl)-AMP, adenosine, guanosine, 2'-deoxyguanosine, inosine, xanthosine reacts with phosphate(3-).
- Each of GTP, ITP, 2'-deoxyguanosine 5'-monophosphate, dATP reacts with ADP.
- L-glutamic acid reacts with 5-phospho-beta-D-ribosylamine, diphosphate(4-).
- adenosine 5'-monophosphate reacts with 5-O-phosphono-alpha-D-ribofuranosyl diphosphate, diphosphate(4-), fumaric acid, phosphoric acid.
- ammonia reacts with 2'-deoxyinosine, IMP.
- dADP reacts with ADP, phosphate(3-).
- guanine reacts with 2-deoxy-D-ribofuranose 1-phosphate, 5-O-phosphono-alpha-D-ribofuranosyl diphosphate, alpha-D-ribose 1-phosphate.
- alpha-D-ribose 1-phosphate reacts with 9H-xanthine, adenine, hypoxanthine.
- carbon dioxide reacts with 5-amino-1-(5-phospho-D-ribosyl)imidazole.
- adenine reacts with 2-deoxy-D-ribofuranose 1-phosphate, 5-O-phosphono-alpha-D-ribofuranosyl diphosphate.
- ADP reacts with GDP, SAICAR, dGDP.
- L-aspartic acid reacts with 5-amino-1-(5-phospho-D-ribosyl)imidazole-4-carboxylic acid, IMP.
- 5-O-phosphono-alpha-D-ribofuranosyl diphosphate reacts with 5-aminoimidazole-4-carboxamide, 9H-xanthine, L-glutamine, hypoxanthine.
- Each of IMP, guanosine 5'-monophosphate reacts with diphosphate(4-).
- 2'-deoxyadenosine reacts with phosphate(3-), phosphoric acid.
- hypoxanthine reacts with 2-deoxy-D-ribofuranose 1-phosphate.
- fumaric acid reacts with AICA ribonucleotide.
- SAICAR reacts with phosphoric acid.
- diphosphate(4-) reacts with 5-phospho-beta-D-ribosylamine, AICA ribonucleotide.
- phosphate(3-) reacts with 2'-deoxyinosine.
- 5-formamido-1-(5-phospho-D-ribosyl)imidazole-4-carboxamide reacts with 5,6,7,8-tetrahydrofolic acid.
- Found in complexes with one another: GUCY1A2, GUCY1B1 [PMID 1683630, 2466984, 14681455, 23505436].
- Found in complexes with one another: RRM1, RRM2 [PMID 14681455, 18997010, 24600515].

Genes (42): ADA, ADCY2, ADSL, ADSS1, ADSS2, AK1, AMPD1, APRT, ATAD1, ATIC, DGUOK, ENTPD5, ENTPD8, GART, GDA, GMPR, GMPS, GNAS, GUCY1A2, GUCY1B1, GUK1, HPRT1, IMPDH1, ITPA, NME6, NT5C2, NUDT2, NUDT5, PAICS, PDE10A, PDE4D, PFAS, PNP, PPAT, PRKAR1A, PRKAR1B, PRKAR2A, PRKAR2B, PRPS1L1, RRM1, RRM2, XDH
Small molecules (61): 10-formyltetrahydrofolic acid; 2',3'-cyclic GMP; 2'-deoxyadenosine; 2'-deoxyadenosine 5'-monophosphate; 2'-deoxyguanosine; 2'-deoxyguanosine 5'-monophosphate; 2'-deoxyinosine; 2-deoxy-D-ribofuranose 1-phosphate; 2-formamido-N(1)-(5-phospho-D-ribosyl)acetamidine; 3',5'-cyclic AMP; 5'-Phosphoribosyl-N-formylglycinamide; 5'-xanthylic acid; 5,6,7,8-tetrahydrofolic acid; 5-O-phosphono-alpha-D-ribofuranosyl diphosphate; 5-amino-1-(5-phospho-D-ribosyl)imidazole; 5-amino-1-(5-phospho-D-ribosyl)imidazole-4-carboxylic acid; 5-aminoimidazole-4-carboxamide; 5-formamido-1-(5-phospho-D-ribosyl)imidazole-4-carboxamide; 5-phospho-beta-D-ribosylamine; 7,9-dihydro-1H-purine-2,6,8(3H)-trione; 9H-xanthine; ADP; ADP-D-ribose; AICA ribonucleotide; ATP; D-ribofuranose 5-phosphate; GDP; GTP; IDP; IMP; ITP; L-aspartic acid; L-glutamic acid; L-glutamine; N(1)-(5-phospho-D-ribosyl)glycinamide; N(6)-(1,2-dicarboxyethyl)-AMP; P(1),P(4)-bis(5'-guanosyl) tetraphosphate; SAICAR; adenine; adenosine; adenosine 5'-monophosphate; alpha-D-ribose 1-phosphate; ammonia; carbon dioxide; dADP; dATP; dGDP; dGTP; diphosphate(4-); fumaric acid; glycine; guanine; guanosine; guanosine 5'-monophosphate; hydrogen peroxide; hypoxanthine; inosine; phosphate(3-); phosphoric acid; water; xanthosine

Pathway: Adenine Phosphoribosyltransferase Deficiency (APRT)